Centella asiatica extract
Homo sapiens, Comparative Toxicogenomics Database, MeSH C526146

Interactions in context:
- DDIT3 protein inhibits the reaction [[Huang Qi co-treated with Coptidis rhizoma extract co-treated with Aconitic Acid co-treated with Centella asiatica extract] inhibits the reaction [[Sugars co-treated with TGFB1 protein] results in increased expression of ACTA2 mRNA]] (PMID 38282657)
- DDIT3 protein inhibits the reaction [[Huang Qi co-treated with Coptidis rhizoma extract co-treated with Aconitic Acid co-treated with Centella asiatica extract] inhibits the reaction [[Sugars co-treated with TGFB1 protein] results in increased expression of ACTA2 protein]] (PMID 38282657)
- [Huang Qi co-treated with Coptidis rhizoma extract co-treated with Aconitic Acid co-treated with Centella asiatica extract] inhibits the reaction [[Sugars co-treated with TGFB1 protein] results in increased expression of ACTA2 mRNA] (PMID 38282657)
- [Huang Qi co-treated with Coptidis rhizoma extract co-treated with Aconitic Acid co-treated with Centella asiatica extract] inhibits the reaction [[Sugars co-treated with TGFB1 protein] results in increased expression of ACTA2 protein] (PMID 38282657)
- MEG8 inhibits the reaction [[Huang Qi co-treated with Coptidis rhizoma extract co-treated with Aconitic Acid co-treated with Centella asiatica extract] inhibits the reaction [[Sugars co-treated with TGFB1 protein] results in increased expression of ACTA2 mRNA]] (PMID 38282657)
- MEG8 inhibits the reaction [[Huang Qi co-treated with Coptidis rhizoma extract co-treated with Aconitic Acid co-treated with Centella asiatica extract] inhibits the reaction [[Sugars co-treated with TGFB1 protein] results in increased expression of ACTA2 protein]] (PMID 38282657)
- DDIT3 protein inhibits the reaction [[Huang Qi co-treated with Coptidis rhizoma extract co-treated with Aconitic Acid co-treated with Centella asiatica extract] inhibits the reaction [[Sugars co-treated with TGFB1 protein] results in decreased expression of ATF3 mRNA]] (PMID 38282657)
- DDIT3 protein inhibits the reaction [[Huang Qi co-treated with Coptidis rhizoma extract co-treated with Aconitic Acid co-treated with Centella asiatica extract] inhibits the reaction [[Sugars co-treated with TGFB1 protein] results in decreased expression of ATF3 protein]] (PMID 38282657)
- [Huang Qi co-treated with Coptidis rhizoma extract co-treated with Aconitic Acid co-treated with Centella asiatica extract] inhibits the reaction [[Sugars co-treated with TGFB1 protein] results in decreased expression of ATF3 mRNA] (PMID 38282657)
- [Huang Qi co-treated with Coptidis rhizoma extract co-treated with Aconitic Acid co-treated with Centella asiatica extract] inhibits the reaction [[Sugars co-treated with TGFB1 protein] results in decreased expression of ATF3 protein] (PMID 38282657)
- MEG8 protein inhibits the reaction [[Huang Qi co-treated with Coptidis rhizoma extract co-treated with Aconitic Acid co-treated with Centella asiatica extract] inhibits the reaction [[Sugars co-treated with TGFB1 protein] results in decreased expression of ATF3 mRNA]] (PMID 38282657)
- MEG8 protein inhibits the reaction [[Huang Qi co-treated with Coptidis rhizoma extract co-treated with Aconitic Acid co-treated with Centella asiatica extract] inhibits the reaction [[Sugars co-treated with TGFB1 protein] results in decreased expression of ATF3 protein]] (PMID 38282657)
- DDIT3 protein inhibits the reaction [[Huang Qi co-treated with Coptidis rhizoma extract co-treated with Aconitic Acid co-treated with Centella asiatica extract] inhibits the reaction [[Sugars co-treated with TGFB1 protein] results in decreased expression of CELF2 protein]] (PMID 38282657)
- DDIT3 protein inhibits the reaction [[Huang Qi co-treated with Coptidis rhizoma extract co-treated with Aconitic Acid co-treated with Centella asiatica extract] inhibits the reaction [[Sugars co-treated with TGFB1 protein] results in increased expression of CELF2 mRNA]] (PMID 38282657)
- [Huang Qi co-treated with Coptidis rhizoma extract co-treated with Aconitic Acid co-treated with Centella asiatica extract] inhibits the reaction [[Sugars co-treated with TGFB1 protein] results in decreased expression of CELF2 protein] (PMID 38282657)
- [Huang Qi co-treated with Coptidis rhizoma extract co-treated with Aconitic Acid co-treated with Centella asiatica extract] inhibits the reaction [[Sugars co-treated with TGFB1 protein] results in increased expression of CELF2 mRNA] (PMID 38282657)
- MEG8 protein inhibits the reaction [[Huang Qi co-treated with Coptidis rhizoma extract co-treated with Aconitic Acid co-treated with Centella asiatica extract] inhibits the reaction [[Sugars co-treated with TGFB1 protein] results in decreased expression of CELF2 protein]] (PMID 38282657)
- MEG8 protein inhibits the reaction [[Huang Qi co-treated with Coptidis rhizoma extract co-treated with Aconitic Acid co-treated with Centella asiatica extract] inhibits the reaction [[Sugars co-treated with TGFB1 protein] results in increased expression of CELF2 mRNA]] (PMID 38282657)
- DDIT3 protein inhibits the reaction [[Huang Qi co-treated with Coptidis rhizoma extract co-treated with Aconitic Acid co-treated with Centella asiatica extract] inhibits the reaction [[Sugars co-treated with TGFB1 protein] results in decreased expression of CPEB4 mRNA]] (PMID 38282657)
- DDIT3 protein inhibits the reaction [[Huang Qi co-treated with Coptidis rhizoma extract co-treated with Aconitic Acid co-treated with Centella asiatica extract] inhibits the reaction [[Sugars co-treated with TGFB1 protein] results in decreased expression of CPEB4 protein]] (PMID 38282657)
- [Huang Qi co-treated with Coptidis rhizoma extract co-treated with Aconitic Acid co-treated with Centella asiatica extract] inhibits the reaction [[Sugars co-treated with TGFB1 protein] results in decreased expression of CPEB4 mRNA] (PMID 38282657)
- [Huang Qi co-treated with Coptidis rhizoma extract co-treated with Aconitic Acid co-treated with Centella asiatica extract] inhibits the reaction [[Sugars co-treated with TGFB1 protein] results in decreased expression of CPEB4 protein] (PMID 38282657)
- MEG8 protein inhibits the reaction [[Huang Qi co-treated with Coptidis rhizoma extract co-treated with Aconitic Acid co-treated with Centella asiatica extract] inhibits the reaction [[Sugars co-treated with TGFB1 protein] results in decreased expression of CPEB4 mRNA]] (PMID 38282657)
- MEG8 protein inhibits the reaction [[Huang Qi co-treated with Coptidis rhizoma extract co-treated with Aconitic Acid co-treated with Centella asiatica extract] inhibits the reaction [[Sugars co-treated with TGFB1 protein] results in decreased expression of CPEB4 protein]] (PMID 38282657)
- DDIT3 protein inhibits the reaction [[Huang Qi co-treated with Coptidis rhizoma extract co-treated with Aconitic Acid co-treated with Centella asiatica extract] inhibits the reaction [[Sugars co-treated with TGFB1 protein] results in decreased expression of EDEM3 protein]] (PMID 38282657)
- DDIT3 protein inhibits the reaction [[Huang Qi co-treated with Coptidis rhizoma extract co-treated with Aconitic Acid co-treated with Centella asiatica extract] inhibits the reaction [[Sugars co-treated with TGFB1 protein] results in increased expression of EDEM3 mRNA]] (PMID 38282657)
- DDIT3 protein inhibits the reaction [[Huang Qi co-treated with Coptidis rhizoma extract co-treated with Aconitic Acid co-treated with Centella asiatica extract] inhibits the reaction [[Sugars co-treated with TGFB1 protein] results in increased expression of FN1 protein]] (PMID 38282657)
- DDIT3 protein inhibits the reaction [[Huang Qi co-treated with Coptidis rhizoma extract co-treated with Aconitic Acid co-treated with Centella asiatica extract] inhibits the reaction [[Sugars co-treated with TGFB1 protein] results in increased expression of LAMA1 protein]] (PMID 38282657)
- DDIT3 protein inhibits the reaction [[Huang Qi co-treated with Coptidis rhizoma extract co-treated with Aconitic Acid co-treated with Centella asiatica extract] inhibits the reaction [[Sugars co-treated with TGFB1 protein] results in increased expression of MIR377]] (PMID 38282657)
- DDIT3 protein inhibits the reaction [[Huang Qi co-treated with Coptidis rhizoma extract co-treated with Aconitic Acid co-treated with Centella asiatica extract] inhibits the reaction [[Sugars co-treated with TGFB1 protein] results in increased expression of MIR379]] (PMID 38282657)
- DDIT3 protein inhibits the reaction [[Huang Qi co-treated with Coptidis rhizoma extract co-treated with Aconitic Acid co-treated with Centella asiatica extract] inhibits the reaction [[Sugars co-treated with TGFB1 protein] results in increased expression of MIR494]] (PMID 38282657)
- DDIT3 protein inhibits the reaction [[Huang Qi co-treated with Coptidis rhizoma extract co-treated with Aconitic Acid co-treated with Centella asiatica extract] inhibits the reaction [[Sugars co-treated with TGFB1 protein] results in increased expression of MIR495]] (PMID 38282657)
- DDIT3 protein inhibits the reaction [[Huang Qi co-treated with Coptidis rhizoma extract co-treated with Aconitic Acid co-treated with Centella asiatica extract] inhibits the reaction [[Sugars co-treated with TGFB1 protein] results in increased phosphorylation of SMAD2 protein]] (PMID 38282657)
- DDIT3 protein inhibits the reaction [[Huang Qi co-treated with Coptidis rhizoma extract co-treated with Aconitic Acid co-treated with Centella asiatica extract] inhibits the reaction [[Sugars co-treated with TGFB1 protein] results in increased phosphorylation of SMAD3 protein]] (PMID 38282657)
- [Huang Qi co-treated with Coptidis rhizoma extract co-treated with Aconitic Acid co-treated with Centella asiatica extract] inhibits the reaction [[Sugars co-treated with TGFB1 protein] results in increased expression of DDIT3 mRNA] (PMID 38282657)
- [Huang Qi co-treated with Coptidis rhizoma extract co-treated with Aconitic Acid co-treated with Centella asiatica extract] inhibits the reaction [[Sugars co-treated with TGFB1 protein] results in increased expression of DDIT3 protein] (PMID 38282657)
- [Huang Qi co-treated with Coptidis rhizoma extract co-treated with Aconitic Acid co-treated with Centella asiatica extract] inhibits the reaction [[Sugars co-treated with TGFB1 protein] results in decreased expression of EDEM3 mRNA] (PMID 38282657)
- [Huang Qi co-treated with Coptidis rhizoma extract co-treated with Aconitic Acid co-treated with Centella asiatica extract] inhibits the reaction [[Sugars co-treated with TGFB1 protein] results in decreased expression of EDEM3 protein] (PMID 38282657)
- MEG8 protein inhibits the reaction [[Huang Qi co-treated with Coptidis rhizoma extract co-treated with Aconitic Acid co-treated with Centella asiatica extract] inhibits the reaction [[Sugars co-treated with TGFB1 protein] results in decreased expression of EDEM3 protein]] (PMID 38282657)
- MEG8 protein inhibits the reaction [[Huang Qi co-treated with Coptidis rhizoma extract co-treated with Aconitic Acid co-treated with Centella asiatica extract] inhibits the reaction [[Sugars co-treated with TGFB1 protein] results in increased expression of EDEM3 mRNA]] (PMID 38282657)
- MEG8 inhibits the reaction [[Huang Qi co-treated with Coptidis rhizoma extract co-treated with Aconitic Acid co-treated with Centella asiatica extract] inhibits the reaction [[Sugars co-treated with TGFB1 protein] results in increased expression of FN1 protein]] (PMID 38282657)
- [Huang Qi co-treated with Coptidis rhizoma extract co-treated with Aconitic Acid co-treated with Centella asiatica extract] inhibits the reaction [[Sugars co-treated with TGFB1 protein] results in increased expression of HSPA5 protein] (PMID 38282657)
- [Huang Qi co-treated with Coptidis rhizoma extract co-treated with Aconitic Acid co-treated with Centella asiatica extract] inhibits the reaction [[Sugars co-treated with TGFB1 protein] results in increased expression of LAMA1 protein] (PMID 38282657)
- MEG8 inhibits the reaction [[Huang Qi co-treated with Coptidis rhizoma extract co-treated with Aconitic Acid co-treated with Centella asiatica extract] inhibits the reaction [[Sugars co-treated with TGFB1 protein] results in increased expression of LAMA1 protein]] (PMID 38282657)
- [Huang Qi co-treated with Coptidis rhizoma extract co-treated with Aconitic Acid co-treated with Centella asiatica extract] inhibits the reaction [[Sugars co-treated with TGFB1 protein] results in increased expression of MEG8 mRNA] (PMID 38282657)
- MEG8 inhibits the reaction [[Huang Qi co-treated with Coptidis rhizoma extract co-treated with Aconitic Acid co-treated with Centella asiatica extract] inhibits the reaction [[Sugars co-treated with TGFB1 protein] results in increased phosphorylation of SMAD2 protein]] (PMID 38282657)
- MEG8 inhibits the reaction [[Huang Qi co-treated with Coptidis rhizoma extract co-treated with Aconitic Acid co-treated with Centella asiatica extract] inhibits the reaction [[Sugars co-treated with TGFB1 protein] results in increased phosphorylation of SMAD3 protein]] (PMID 38282657)
- MEG8 protein inhibits the reaction [[Huang Qi co-treated with Coptidis rhizoma extract co-treated with Aconitic Acid co-treated with Centella asiatica extract] inhibits the reaction [[Sugars co-treated with TGFB1 protein] results in increased expression of MIR377]] (PMID 38282657)
- MEG8 protein inhibits the reaction [[Huang Qi co-treated with Coptidis rhizoma extract co-treated with Aconitic Acid co-treated with Centella asiatica extract] inhibits the reaction [[Sugars co-treated with TGFB1 protein] results in increased expression of MIR379]] (PMID 38282657)
- MEG8 protein inhibits the reaction [[Huang Qi co-treated with Coptidis rhizoma extract co-treated with Aconitic Acid co-treated with Centella asiatica extract] inhibits the reaction [[Sugars co-treated with TGFB1 protein] results in increased expression of MIR494]] (PMID 38282657)
- MEG8 protein inhibits the reaction [[Huang Qi co-treated with Coptidis rhizoma extract co-treated with Aconitic Acid co-treated with Centella asiatica extract] inhibits the reaction [[Sugars co-treated with TGFB1 protein] results in increased expression of MIR495]] (PMID 38282657)
- [Huang Qi co-treated with Coptidis rhizoma extract co-treated with Aconitic Acid co-treated with Centella asiatica extract] inhibits the reaction [[Sugars co-treated with TGFB1 protein] results in increased expression of MIR377] (PMID 38282657)
- [Huang Qi co-treated with Coptidis rhizoma extract co-treated with Aconitic Acid co-treated with Centella asiatica extract] inhibits the reaction [[Sugars co-treated with TGFB1 protein] results in increased expression of MIR379] (PMID 38282657)
- [Huang Qi co-treated with Coptidis rhizoma extract co-treated with Aconitic Acid co-treated with Centella asiatica extract] inhibits the reaction [[Sugars co-treated with TGFB1 protein] results in increased expression of MIR494] (PMID 38282657)
- [Huang Qi co-treated with Coptidis rhizoma extract co-treated with Aconitic Acid co-treated with Centella asiatica extract] inhibits the reaction [[Sugars co-treated with TGFB1 protein] results in increased expression of MIR495] (PMID 38282657)
- [Huang Qi co-treated with Coptidis rhizoma extract co-treated with Aconitic Acid co-treated with Centella asiatica extract] inhibits the reaction [[Sugars co-treated with TGFB1 protein] results in increased phosphorylation of SMAD2 protein] (PMID 38282657)
- [Huang Qi co-treated with Coptidis rhizoma extract co-treated with Aconitic Acid co-treated with Centella asiatica extract] inhibits the reaction [[Sugars co-treated with TGFB1 protein] results in increased phosphorylation of SMAD3 protein] (PMID 38282657)
